Organisms with evidence: Thauera aromatica, Rhodopseudomonas palustris, Syntrophus aciditrophicus
Source: MetaCyc
The source copy stores no step order; order and directions below are inferred from shared metabolites.

Steps:
1. benzoyl-CoA + 2 reduced ferredoxin [iron-sulfur] cluster + 2 ATP + 2 H2O => cyclohex-1,5-diene-1-carbonyl-CoA + 2 oxidized ferredoxin [iron-sulfur] cluster + 2 ADP + 2 phosphate (EC 1.3.7.8)
   enzyme: benzoyl-CoA reductase [Thauera aromatica], encoded by bcrA (O87876) + bcrB (O87875) + bcrC (O87874) + bcrD (O87877); cofactors: a [4Fe-4S] iron-sulfur cluster, Mg2+
   enzyme: benzoyl-CoA reductase [Rhodopseudomonas palustris], encoded by badD (O07460) + badE (O07461) + badF (O07462) + badG (O07463)
   enzyme: benzoyl-CoA reductase [Syntrophus aciditrophicus], encoded by SYN_02587 (SYNAS_02220); cofactors: FAD
2. cyclohex-1,5-diene-1-carbonyl-CoA + H2O <=> 6-hydroxycyclohex-1-ene-1-carbonyl-CoA (EC 4.2.1.100)
   enzyme: cyclohexa-1,5-diene-1-carboxyl-CoA hydratase, gene not recorded (protein cyclohexa-1,5-diene-1-carboxyl-CoA hydratase subunit)
   enzyme: cyclohexa-1,5-dienecarbonyl-CoA hydratase [Syntrophus aciditrophicus], encoded by bamR (Q2LXU6)
   enzyme: cyclohexa-1,5-diene-1-carboxyl-CoA hydratase [Thauera aromatica], encoded by dch
3. 6-hydroxycyclohex-1-ene-1-carbonyl-CoA + NAD+ <=> H+ + 6-oxocyclohex-1-ene-1-carbonyl-CoA + NADH (EC 1.1.1.368)
   enzyme: 6-hydroxycyclohex-1-ene-1-carbonyl-CoA dehydrogenase [Thauera aromatica], encoded by had (O87871); cofactors: Zn2+
4. 6-oxocyclohex-1-ene-1-carbonyl-CoA + H2O <=> 2-hydroxy-6-oxocyclohexane-1-carbonyl-CoA
   enzyme: 6-oxocyclohex-1-ene-1-carbonyl-CoA hydrolase [Thauera aromatica], encoded by oah
   enzyme: 6-oxocyclohex-1-ene-1-carbonyl-CoA hydrolase [Syntrophus aciditrophicus], encoded by bamA (SYNAS_30260)
5. 2-hydroxy-6-oxocyclohexane-1-carbonyl-CoA + H2O <=> 3-hydroxypimeloyl-CoA + H+
   enzyme: 6-oxocyclohex-1-ene-1-carbonyl-CoA hydrolase [Thauera aromatica], encoded by oah
   enzyme: 6-oxocyclohex-1-ene-1-carbonyl-CoA hydrolase [Syntrophus aciditrophicus], encoded by bamA (SYNAS_30260)
6. 3-hydroxypimeloyl-CoA + NAD+ <=> H+ + NADH + 3-oxopimeloyl-CoA (EC 1.1.1.259)
   no enzyme is linked to this step in the database
7. 3-oxopimeloyl-CoA + coenzyme A <=> glutaryl-CoA + acetyl-CoA (EC 2.3.1.-)
   enzyme: 3-oxopimeloyl-CoA:CoA acetyltransferase [Rhodopseudomonas palustris], encoded by pimB (Q6N3H9)

Genes (15): bcrA, bcrB, bcrC, bcrD, badD, badE, badF, badG, SYN_02587, bamR, dch, had, oah, bamA, pimB

The pathway described above is: benzoyl-CoA degradation II (anaerobic)

Identifier: CENTBENZCOA-PWY
Synonyms: central benzoyl-CoA pathway (anaerobic)
Pathway class: Benzoyl-CoA Degradation
Part of: anaerobic aromatic compound degradation (Thauera aromatica); toluene degradation VI (anaerobic); benzoate fermentation (to acetate and cyclohexane carboxylate)
Expected taxonomic range: Bacteria
Key reactions: cyclohexa-1,5-diene-1-carboxyl-CoA hydratase
